# AMP:thymidine 5'-phosphotransferase
KEGG reaction R01571

Equation
AMP + Thymidine <=> Adenosine + dTMP

Compounds
AMP (C00020, C10H14N5O7P)
Adenosine (C00212, C10H13N5O4)
Thymidine (C00214, C10H14N2O5)
dTMP (C00364, C10H15N2O8P)

Substrate-product pairs
AMP / Adenosine (RC00017)
Thymidine / dTMP (RC00017)

Enzymes
AMP---thymidine kinase (EC 2.7.1.114)

Cross-references
RHEA: 14916
